A human gene variant entry

Variations
mutations; OmimVar: 611729

Networks
Cytoskeleton in neurons (nt06541)

Diseases
Spastic paraplegia, optic atrophy, and neuropathy (H02114)

The variant described above: KLC2 mutation
KEGG variant 64837v1, Homo sapiens
Type: Loss of function
Gene: KLC2  kinesin light chain 2 isoform 1

References
Melo US et al. Overexpression of KLC2 due to a homozygous deletion in the non-coding region causes SPOAN syndrome. Hum Mol Genet 24:6877-85 (2015) PMID:26385635
